MNXR167104: reaction in the MetaNetX namespace

Reaction: 1-hexadecanoyl-sn-glycero-3-phospho-(1D-myo-inositol) + (9Z)-octadecenoyl-CoA = 1-hexadecanoyl-2-(9Z-octadecenoyl)-sn-glycero-3-phospho-(1D-myo-inositol) + CoA
Mass and charge balanced.

The same reaction in each source database:
- Rhea 35879: 1-hexadecanoyl-sn-glycero-3-phospho-(1D-myo-inositol) + (9Z)-octadecenoyl-CoA = 1-hexadecanoyl-2-(9Z-octadecenoyl)-sn-glycero-3-phospho-(1D-myo-inositol) + CoA
